Pathway figure: Schematic overview of costimulatory receptors and their ligands
Paper: Antitumor Immunity and Cancer Stem Cells. Tobias Schatton, et al. Ann N Y Acad Sci. ;1176:154-169. PMC2893543, Figure 4
Possible Homo sapiens genes, matched automatically to the figure's text: CD40, CD27, CD70, CD28, ICOS

Caption: Schematic overview of costimulatory receptors and their ligands. Illustrated are costimulatory ligands and their respective receptors, which can deliver signals that function to either activate (+) or downregulate (−) immune responses in tandem with alloantigen-specific T cell receptor engagement with the MHC/peptide complex. Costimulatory molecules can be grouped broadly into two distinct superfamilies based on structural homology: the CD28:B7 superfamily, which includes CD28 and CTLA-4, and the TNF:TNF-R superfamily, in which the CD40-CD40L pathway is pre-eminent. Costimulatory molecules were originally described in immune cells. It is increasingly recognized, however, that costimulatory signaling can also occur in nonlymphoid cells, including cancer cells.
